Organism: Homo sapiens
EC: 2.7.1.137, 2.7.1.153, 2.7.1.154
Location: Cell membrane; Nucleus; Cytoplasm; Cytoplasmic vesicle; Golgi apparatus; clathrin-coated vesicle
General function: Involved in binding
Specific function: Phosphorylates PtdIns, PtdIns4P and PtdIns(4,5)P2. May play a role in clathrin-coated endocytic vesicle formation and EGF signaling cascade. May be involved in mitosis and UV-induced damage response. May be a downstream effector in insulin signaling cascade
Domains: C2 (PF00168), PX (PF00787), PI3_PI4_kinase (PF00454), PI3K_C2 (PF00792), PI3K_rbd (PF00794), PI3Ka (PF00613)

Pathways:
Joubert syndrome (SMP00582); Phosphatidylinositol Phosphate Metabolism (SMP00463)

Associated metabolites:
Calcium; Magnesium; Manganese; PS(16:0/16:0); PS(18:0/18:1(9Z)); PS(18:0/20:0); PS(18:0/20:4(8Z,11Z,14Z,17Z)); PS(18:0/22:5(7Z,10Z,13Z,16Z,19Z)); PS(18:0/22:6(4Z,7Z,10Z,13Z,16Z,19Z)); PS(14:0/14:0); PS(14:0/14:1(9Z)); PS(14:0/16:0); PS(14:0/16:1(9Z)); PS(14:0/18:0); PS(14:0/18:1(9Z)); PS(14:0/18:2(9Z,12Z)); PS(14:0/18:3(9Z,12Z,15Z)); PS(14:0/20:3(8Z,11Z,14Z)); PS(14:0/20:4(5Z,8Z,11Z,14Z)); PS(14:0/22:6(4Z,7Z,10Z,13Z,16Z,19Z)); PS(14:1(9Z)/14:0); PS(14:1(9Z)/14:1(9Z)); PS(14:1(9Z)/16:0); PS(14:1(9Z)/16:1(9Z)); PS(14:1(9Z)/18:0); PS(14:1(9Z)/18:1(9Z)); PS(14:1(9Z)/18:2(9Z,12Z)); PS(14:1(9Z)/18:3(9Z,12Z,15Z)); PS(14:1(9Z)/20:3(8Z,11Z,14Z)); PS(14:1(9Z)/20:4(5Z,8Z,11Z,14Z)); PS(14:1(9Z)/22:6(4Z,7Z,10Z,13Z,16Z,19Z)); PS(16:0/14:0); PS(16:0/14:1(9Z)); PS(16:0/16:1(9Z)); PS(16:0/18:0); PS(16:0/18:1(9Z)); PS(16:0/18:2(9Z,12Z)); PS(16:0/18:3(9Z,12Z,15Z)); PS(16:0/20:3(8Z,11Z,14Z)); PS(16:0/20:4(5Z,8Z,11Z,14Z)); PS(16:0/22:6(4Z,7Z,10Z,13Z,16Z,19Z)); PS(16:1(9Z)/14:0); PS(16:1(9Z)/14:1(9Z)); PS(16:1(9Z)/16:0); PS(16:1(9Z)/16:1(9Z)); PS(16:1(9Z)/18:0); PS(16:1(9Z)/18:1(9Z)); PS(16:1(9Z)/18:2(9Z,12Z)); PS(16:1(9Z)/18:3(9Z,12Z,15Z)); PS(16:1(9Z)/20:3(8Z,11Z,14Z)); PS(16:1(9Z)/20:4(5Z,8Z,11Z,14Z)); PS(16:1(9Z)/22:6(4Z,7Z,10Z,13Z,16Z,19Z)); PS(18:0/14:0); PS(18:0/14:1(9Z)); PS(18:0/16:0); PS(18:0/16:1(9Z)); PS(18:0/18:0); PS(18:0/18:2(9Z,12Z)); PS(18:0/18:3(9Z,12Z,15Z)); PS(18:0/20:3(8Z,11Z,14Z)); PS(18:0/20:4(5Z,8Z,11Z,14Z)); PS(18:1(9Z)/14:0); PS(18:1(9Z)/14:1(9Z)); PS(18:1(9Z)/16:0); PS(18:1(9Z)/16:1(9Z)); PS(18:1(9Z)/18:0); PS(18:1(9Z)/18:1(9Z)); PS(18:1(9Z)/18:2(9Z,12Z)); PS(18:1(9Z)/18:3(9Z,12Z,15Z)); PS(18:1(9Z)/20:3(8Z,11Z,14Z)); PS(18:1(9Z)/20:4(5Z,8Z,11Z,14Z)); PS(18:1(9Z)/22:6(4Z,7Z,10Z,13Z,16Z,19Z)); PS(18:2(9Z,12Z)/14:0); PS(18:2(9Z,12Z)/14:1(9Z)); PS(18:2(9Z,12Z)/16:0); PS(18:2(9Z,12Z)/16:1(9Z)); PS(18:2(9Z,12Z)/18:0); PS(18:2(9Z,12Z)/18:1(9Z)); PS(18:2(9Z,12Z)/18:2(9Z,12Z)); PS(18:2(9Z,12Z)/18:3(9Z,12Z,15Z)); PS(18:2(9Z,12Z)/20:3(8Z,11Z,14Z)); PS(18:2(9Z,12Z)/20:4(5Z,8Z,11Z,14Z)); PS(18:2(9Z,12Z)/22:6(4Z,7Z,10Z,13Z,16Z,19Z)); PS(18:3(9Z,12Z,15Z)/14:0); PS(18:3(9Z,12Z,15Z)/14:1(9Z)); PS(18:3(9Z,12Z,15Z)/16:0); PS(18:3(9Z,12Z,15Z)/16:1(9Z)); PS(18:3(9Z,12Z,15Z)/18:0); PS(18:3(9Z,12Z,15Z)/18:1(9Z)); PS(18:3(9Z,12Z,15Z)/18:2(9Z,12Z)); PS(18:3(9Z,12Z,15Z)/18:3(9Z,12Z,15Z)); PS(18:3(9Z,12Z,15Z)/20:3(8Z,11Z,14Z)); PS(18:3(9Z,12Z,15Z)/20:4(5Z,8Z,11Z,14Z)); PS(18:3(9Z,12Z,15Z)/22:6(4Z,7Z,10Z,13Z,16Z,19Z)); PS(20:3(8Z,11Z,14Z)/14:0); PS(20:3(8Z,11Z,14Z)/14:1(9Z)); PS(20:3(8Z,11Z,14Z)/16:0); PS(20:3(8Z,11Z,14Z)/16:1(9Z)); PS(20:3(8Z,11Z,14Z)/18:0); PS(20:3(8Z,11Z,14Z)/18:1(9Z)); PS(20:3(8Z,11Z,14Z)/18:2(9Z,12Z)); PS(20:3(8Z,11Z,14Z)/18:3(9Z,12Z,15Z)); PS(20:3(8Z,11Z,14Z)/20:3(8Z,11Z,14Z)); PS(20:3(8Z,11Z,14Z)/20:4(5Z,8Z,11Z,14Z)); PS(20:3(8Z,11Z,14Z)/22:6(4Z,7Z,10Z,13Z,16Z,19Z)); PS(20:4(5Z,8Z,11Z,14Z)/14:0); PS(20:4(5Z,8Z,11Z,14Z)/14:1(9Z)); PS(20:4(5Z,8Z,11Z,14Z)/16:0); PS(20:4(5Z,8Z,11Z,14Z)/16:1(9Z)); PS(20:4(5Z,8Z,11Z,14Z)/18:0); PS(20:4(5Z,8Z,11Z,14Z)/18:1(9Z)); PS(20:4(5Z,8Z,11Z,14Z)/18:2(9Z,12Z)); PS(20:4(5Z,8Z,11Z,14Z)/18:3(9Z,12Z,15Z)); PS(20:4(5Z,8Z,11Z,14Z)/20:3(8Z,11Z,14Z)); PS(20:4(5Z,8Z,11Z,14Z)/20:4(5Z,8Z,11Z,14Z)); PS(20:4(5Z,8Z,11Z,14Z)/22:6(4Z,7Z,10Z,13Z,16Z,19Z)); PS(22:6(4Z,7Z,10Z,13Z,16Z,19Z)/14:0); PS(22:6(4Z,7Z,10Z,13Z,16Z,19Z)/14:1(9Z)); PS(22:6(4Z,7Z,10Z,13Z,16Z,19Z)/16:0); PS(22:6(4Z,7Z,10Z,13Z,16Z,19Z)/16:1(9Z)); PS(22:6(4Z,7Z,10Z,13Z,16Z,19Z)/18:0); PS(22:6(4Z,7Z,10Z,13Z,16Z,19Z)/18:1(9Z)); PS(22:6(4Z,7Z,10Z,13Z,16Z,19Z)/18:2(9Z,12Z)); PS(22:6(4Z,7Z,10Z,13Z,16Z,19Z)/18:3(9Z,12Z,15Z)); PS(22:6(4Z,7Z,10Z,13Z,16Z,19Z)/20:3(8Z,11Z,14Z)); PS(22:6(4Z,7Z,10Z,13Z,16Z,19Z)/20:4(5Z,8Z,11Z,14Z)); PS(22:6(4Z,7Z,10Z,13Z,16Z,19Z)/22:6(4Z,7Z,10Z,13Z,16Z,19Z)); Adenosine triphosphate; ADP

Gene Ontology:
Component: phosphoinositide 3-kinase complex; protein complex; macromolecular complex
Function: inositol or phosphatidylinositol kinase activity; catalytic activity; lipid kinase activity; phosphoinositide 3-kinase activity; 1-phosphatidylinositol-3-kinase activity; phospholipid binding; phosphoinositide binding; binding; lipid binding; transferase activity; transferase activity, transferring phosphorus-containing groups; kinase activity; phosphotransferase activity, alcohol group as acceptor; protein binding
Process: organophosphate metabolic process; phospholipid metabolic process; signal transduction; regulation of cellular process; regulation of biological process; biological regulation; cellular process; metabolic process; intracellular signal transduction; cell communication; second-messenger-mediated signaling; phosphoinositide-mediated signaling; glycerophospholipid metabolic process; phosphoinositide metabolic process; phosphoinositide phosphorylation

References:
PMID 15489334, PMID 18669648, PMID 19690332, PMID 18691976, PMID 19369195, PMID 19413330, PMID 19007248, PMID 10805725, PMID 14563213, PMID 9337861, PMID 10766823, PMID 11606566, PMID 11239472, PMID 12719431, PMID 17038310

Protein: Phosphatidylinositol-4-phosphate 3-kinase C2 domain-containing subunit alpha (gene PIK3C2A, UniProt O00443, HMDBP03120, locus 11p15.5-p14); also called PI3K-C2-alpha, Phosphoinositide 3-kinase-C2-alpha, PtdIns-3-kinase C2 subunit alpha